MNXR121332: reaction in the MetaNetX namespace

Reaction: a D-alanyl-[D-alanyl carrier protein] (MNXM1562794) + H(+) (MNXM1) + AMP (MNXM728294) = a holo [D-alanyl carrier protein] (MNXM163713) + D-alanyl-5'-AMP (MNXM164704)
Mass and charge balanced.

The same reaction in each source database:
- MetaCyc RXN-18012: a holo [D-alanyl carrier protein] + (D-alanyl)adenylate => a D-alanyl-[D-alanyl carrier protein] + AMP + H+
